F igure  5.—
LINE-Like Retrotransposition in Saccharomyces cerevisiae. Chun Dong, et al. Genetics. 2009 Jan;181(1):301-311. PMC2621178, F5

Model for L1/scZorro3 retrotransposition. During minus strand synthesis, the reverse transcription complex searches for sequences with homology to the minus strand to enable template jumping. In native hosts (e.g., humans, C. albicans), this search is largely restricted to regions around the target site (left pathway). In S. cerevisiae, this search space is relaxed and template jumps can occur to other RNAs/DNAs (green) at a higher frequency (right pathway). For simplicity, target-site deletions and 5′ inversions are omitted from this figure.
